Curated chemical-gene interactions, Comparative Toxicogenomics Database (part 2 of 5)
Organism: Homo sapiens

- the compound inhibits the reaction [Vehicle Emissions results in decreased expression of CNN1 mRNA] (PMID 28655636)
- [Tetrachlorodibenzodioxin co-treated with the compound] results in decreased expression of CNNM1 mRNA (PMID 29704546)
- [Tetrachlorodibenzodioxin co-treated with the compound] results in decreased expression of CNTNAP5 mRNA (PMID 29704546)
- [Tetrachlorodibenzodioxin co-treated with the compound] results in decreased expression of COG8 mRNA (PMID 29704546)
- the compound inhibits the reaction [Particulate Matter results in decreased expression of COL18A1 mRNA] (PMID 28655636)
- the compound inhibits the reaction [Vehicle Emissions results in decreased expression of COL18A1 mRNA] (PMID 28655636)
- the compound inhibits the reaction [Particulate Matter results in decreased expression of COMMD5 mRNA] (PMID 28655636)
- the compound inhibits the reaction [Vehicle Emissions results in decreased expression of COMMD5 mRNA] (PMID 28655636)
- the compound inhibits the reaction [Particulate Matter results in increased expression of COQ6 mRNA] (PMID 28655636)
- the compound inhibits the reaction [Vehicle Emissions results in increased expression of COQ6 mRNA] (PMID 28655636)
- the compound inhibits the reaction [Particulate Matter results in decreased expression of CREBZF mRNA] (PMID 28655636)
- the compound inhibits the reaction [Vehicle Emissions results in decreased expression of CREBZF mRNA] (PMID 28655636)
- [Tetrachlorodibenzodioxin co-treated with the compound] results in decreased expression of CRHR1 mRNA (PMID 29704546)
- the compound inhibits the reaction [Particulate Matter results in increased expression of CSF2 mRNA] (PMID 29753051)
- the compound inhibits the reaction [Tetrachlorodibenzodioxin results in increased expression of CTNNA1 mRNA] (PMID 23625689)
- the compound affects the reaction [Chlorpyrifos affects the expression of CTNNB1 protein] (PMID 34424684)
- [Tetrachlorodibenzodioxin co-treated with the compound] results in decreased expression of CTRL mRNA (PMID 29704546)
- the compound inhibits the reaction [Particulate Matter results in decreased expression of CWH43 mRNA] (PMID 28655636)
- the compound inhibits the reaction [Vehicle Emissions results in decreased expression of CWH43 mRNA] (PMID 28655636)
- the compound inhibits the reaction [Particulate Matter results in decreased expression of CXCL10 mRNA] (PMID 28655636)
- the compound inhibits the reaction [Vehicle Emissions results in decreased expression of CXCL10 mRNA] (PMID 28655636)
- the compound inhibits the reaction [Particulate Matter results in decreased expression of CXCL11 mRNA] (PMID 28655636)
- the compound inhibits the reaction [Vehicle Emissions results in decreased expression of CXCL11 mRNA] (PMID 28655636)
- the compound inhibits the reaction [Particulate Matter results in increased expression of CXCL13 mRNA] (PMID 28655636)
- the compound inhibits the reaction [Vehicle Emissions results in increased expression of CXCL13 mRNA] (PMID 28655636)
- [the compound co-treated with 1,12-benzoperylene] results in increased expression of CXCL8 mRNA (PMID 35182551)
- the compound inhibits the reaction [3,4,5,3',4'-pentachlorobiphenyl results in increased secretion of CXCL8 protein] (PMID 30768972)
- the compound inhibits the reaction [pentabromodiphenyl ether results in increased expression of CXCL8 protein] (PMID 24184330)
- the compound inhibits the reaction [[Quartz co-treated with Vehicle Emissions] results in increased secretion of CXCL8 protein] (PMID 35189914)
- the compound inhibits the reaction [Smoke results in increased expression of CXCL8 protein] (PMID 27836898)
- the compound inhibits the reaction [Vehicle Emissions promotes the reaction [Minerals results in increased secretion of CXCL8 protein]] (PMID 35189914)
- the compound inhibits the reaction [Vehicle Emissions results in increased secretion of CXCL8 protein] (PMID 35189914)
- [Tetrachlorodibenzodioxin co-treated with the compound] results in increased expression of CXCL8 mRNA (PMID 29704546)
- the compound inhibits the reaction [Particulate Matter results in decreased expression of CYBRD1 mRNA] (PMID 28655636)
- the compound inhibits the reaction [Vehicle Emissions results in decreased expression of CYBRD1 mRNA] (PMID 28655636)
- the compound inhibits the reaction [hydroquinone results in increased expression of CYCS protein] (PMID 35123993)
- the compound inhibits the reaction [2-(4-amino-3-methylphenyl)-5-fluorobenzothiazole results in increased expression of CYGB mRNA] (PMID 25781201)
- the compound inhibits the reaction [propiconazole results in increased expression of CYP1A mRNA] (PMID 30293151)
- the compound inhibits the reaction [1,2-naphthoquinone results in increased expression of CYP1A1 mRNA] (PMID 27853106)
- the compound inhibits the reaction [2,4,3',5'-tetramethoxystilbene results in increased expression of CYP1A1 protein] (PMID 31004704)
- the compound inhibits the reaction [2-Acetylaminofluorene results in increased expression of CYP1A1 mRNA] (PMID 25224404)
- the compound inhibits the reaction [2-Naphthylamine results in increased expression of CYP1A1 mRNA] (PMID 25224404)
- the compound inhibits the reaction [2-tert-butyl-4-quinone results in increased expression of CYP1A1 mRNA] (PMID 27853106)
- the compound inhibits the reaction [3,4,5,3',4'-pentachlorobiphenyl results in increased expression of CYP1A1 mRNA] (PMID 21513769, 25304490)
- the compound inhibits the reaction [6-formylindolo(3,2-b)carbazole results in increased activity of CYP1A1 protein] (PMID 30779469, 30793600, 31586605)
- the compound inhibits the reaction [6-formylindolo(3,2-b)carbazole results in increased expression of CYP1A1 mRNA] (PMID 29724254)
- the compound inhibits the reaction [[Air Pollutants results in increased abundance of Benzo(a)pyrene] which results in increased expression of CYP1A1 protein] (PMID 36982514)
- the compound inhibits the reaction [Benzo(a)pyrene results in increased expression of CYP1A1 mRNA] (PMID 24361490)
- the compound inhibits the reaction [Chlorpyrifos results in increased expression of CYP1A1 mRNA] (PMID 25233012, 32171938)
- the compound inhibits the reaction [cyprodinil results in increased expression of CYP1A1 protein] (PMID 23228475)
- the compound inhibits the reaction [decabromobiphenyl ether results in increased expression of CYP1A1 protein] (PMID 34571075)
- the compound inhibits the reaction [Dexlansoprazole results in increased expression of CYP1A1 mRNA] (PMID 39832710)
- the compound inhibits the reaction [Dexlansoprazole results in increased expression of CYP1A1 protein] (PMID 39832710)
- the compound inhibits the reaction [epoxiconazole results in increased expression of CYP1A1 mRNA] (PMID 25233012)
- the compound inhibits the reaction [flusilazole results in increased expression of CYP1A1 mRNA] (PMID 25233012)
- the compound inhibits the reaction [hydroquinone results in increased expression of CYP1A1 protein] (PMID 35123993)
- the compound inhibits the reaction [[IFNG protein co-treated with [Medroxyprogesterone Acetate co-treated with Cyclic AMP]] results in increased expression of CYP1A1 mRNA] (PMID 32781018)
- the compound inhibits the reaction [indoleacetic acid results in increased expression of CYP1A1 mRNA] (PMID 30324315)
- the compound inhibits the reaction [[Kynurenine co-treated with [Medroxyprogesterone Acetate co-treated with Cyclic AMP]] results in increased expression of CYP1A1 mRNA] (PMID 32781018)
- the compound inhibits the reaction [Kynurenine results in increased expression of CYP1A1 protein] (PMID 37979659)
- the compound inhibits the reaction [Nicotine results in increased expression of CYP1A1 mRNA] (PMID 34171359)
- the compound inhibits the reaction [O,O-diethyl O-3,5,6-trichloro-2-pyridyl phosphate results in increased expression of CYP1A1 mRNA] (PMID 32171938)
- the compound inhibits the reaction [Particulate Matter results in increased expression of CYP1A1 mRNA] (PMID 26160521, 28655636, 29724254)
- the compound inhibits the reaction [prochloraz results in increased expression of CYP1A1 mRNA] (PMID 25233012)
- the compound inhibits the reaction [propiconazole results in increased expression of CYP1A1 mRNA] (PMID 30293151)
- the compound inhibits the reaction [pterostilbene results in increased expression of CYP1A1 protein] (PMID 31004704)
- the compound inhibits the reaction [puag-haad results in increased expression of CYP1A1 protein] (PMID 31004704)
- the compound inhibits the reaction [tebuconazole results in increased expression of CYP1A1 mRNA] (PMID 25233012, 30458266)
- the compound inhibits the reaction [[Tetrachlorodibenzodioxin co-treated with IL1B protein] results in increased expression of CYP1A1 mRNA] (PMID 23625689)
- the compound inhibits the reaction [Tetrachlorodibenzodioxin results in increased expression of CYP1A1 mRNA] (PMID 20971882, 23625689, 27055685)
- the compound inhibits the reaction [[Tryptophan co-treated with [Medroxyprogesterone Acetate co-treated with Cyclic AMP]] results in increased expression of CYP1A1 mRNA] (PMID 32781018)
- the compound inhibits the reaction [Vehicle Emissions results in increased expression of CYP1A1 mRNA] (PMID 26160521, 26621329, 28655636)
- [the compound results in decreased activity of CYP1A1 protein] which results in decreased metabolism of 6-formylindolo(3,2-b)carbazole (PMID 30793600)
- Acetylcysteine inhibits the reaction [the compound inhibits the reaction [6-formylindolo(3,2-b)carbazole results in increased activity of CYP1A1 protein]] (PMID 30793600)
- Buthionine Sulfoximine promotes the reaction [the compound inhibits the reaction [6-formylindolo(3,2-b)carbazole results in increased activity of CYP1A1 protein]] (PMID 30793600)
- the compound inhibits the reaction [2-oxindole results in increased expression of CYP1A2 protein] (PMID 36368423)
- the compound inhibits the reaction [chromium hexavalent ion results in increased expression of CYP1A2 protein] (PMID 36368423)
- the compound inhibits the reaction [Hydrogen Peroxide results in increased expression of CYP1A2 mRNA] (PMID 36368423)
- the compound inhibits the reaction [tebuconazole results in increased expression of CYP1A2 mRNA] (PMID 30458266)
- the compound inhibits the reaction [3,4,5,3',4'-pentachlorobiphenyl results in increased expression of CYP1B1 mRNA] (PMID 21513769)
- the compound inhibits the reaction [[IFNG protein co-treated with [Medroxyprogesterone Acetate co-treated with Cyclic AMP]] results in increased expression of CYP1B1 mRNA] (PMID 32781018)
- the compound inhibits the reaction [indoleacetic acid results in increased expression of CYP1B1 mRNA] (PMID 30324315)
- the compound inhibits the reaction [[Kynurenine co-treated with [Medroxyprogesterone Acetate co-treated with Cyclic AMP]] results in increased expression of CYP1B1 mRNA] (PMID 32781018)
- the compound inhibits the reaction [Particulate Matter results in increased expression of CYP1B1 mRNA] (PMID 28655636, 29724254)
- the compound inhibits the reaction [Tetrachlorodibenzodioxin results in increased expression of CYP1B1 mRNA] (PMID 23625689, 29738842)
- the compound inhibits the reaction [[TNF protein co-treated with IFNG protein] results in increased expression of CYP1B1 mRNA] (PMID 26134484)
- the compound inhibits the reaction [[Tryptophan co-treated with [Medroxyprogesterone Acetate co-treated with Cyclic AMP]] results in increased expression of CYP1B1 mRNA] (PMID 32781018)
- the compound inhibits the reaction [Vehicle Emissions results in increased expression of CYP1B1 mRNA] (PMID 28655636)
- the compound inhibits the reaction [Tetrachlorodibenzodioxin results in decreased expression of CYP2E1 mRNA] (PMID 28673560)
- the compound inhibits the reaction [1,12-benzoperylene results in increased expression of CYP4B1] (PMID 27234499)
- the compound inhibits the reaction [Particulate Matter results in increased expression of CYP4F12 mRNA] (PMID 28655636)
- the compound inhibits the reaction [Vehicle Emissions results in increased expression of CYP4F12 mRNA] (PMID 28655636)
- the compound inhibits the reaction [Particulate Matter results in increased expression of CYTOR mRNA] (PMID 28655636)
- the compound inhibits the reaction [Vehicle Emissions results in increased expression of CYTOR mRNA] (PMID 28655636)
- [Tetrachlorodibenzodioxin co-treated with the compound] results in decreased expression of DAAM1 mRNA (PMID 29704546)
- the compound inhibits the reaction [hydroquinone results in increased expression of DDIT3 protein] (PMID 36646296)
- the compound inhibits the reaction [Particulate Matter results in decreased expression of DDIT3 mRNA] (PMID 28655636)
- the compound inhibits the reaction [Vehicle Emissions results in decreased expression of DDIT3 mRNA] (PMID 28655636)
- [Tetrachlorodibenzodioxin co-treated with the compound] results in increased expression of DDIT3 mRNA (PMID 29704546)
- [Tetrachlorodibenzodioxin co-treated with the compound] results in increased expression of DDIT4 mRNA (PMID 29704546)
- the compound inhibits the reaction [Particulate Matter results in decreased expression of DEFB4B mRNA] (PMID 28655636)
- the compound inhibits the reaction [Vehicle Emissions results in decreased expression of DEFB4B mRNA] (PMID 28655636)
- [Tetrachlorodibenzodioxin co-treated with the compound] results in increased expression of DEPTOR mRNA (PMID 29704546)
- the compound inhibits the reaction [Particulate Matter results in increased expression of DESI2 mRNA] (PMID 28655636)
- the compound inhibits the reaction [Vehicle Emissions results in increased expression of DESI2 mRNA] (PMID 28655636)
- the compound inhibits the reaction [Particulate Matter results in decreased expression of DIABLO mRNA] (PMID 28655636)
- the compound inhibits the reaction [Vehicle Emissions results in decreased expression of DIABLO mRNA] (PMID 28655636)
- the compound inhibits the reaction [Particulate Matter results in decreased expression of DICER1-AS1 mRNA] (PMID 28655636)
- the compound inhibits the reaction [Vehicle Emissions results in decreased expression of DICER1-AS1 mRNA] (PMID 28655636)
- the compound inhibits the reaction [Tetrachlorodibenzodioxin results in decreased expression of DKK1 mRNA] (PMID 29704546)
- the compound inhibits the reaction [Particulate Matter results in increased expression of DNAAF11 mRNA] (PMID 28655636)
- the compound inhibits the reaction [Vehicle Emissions results in increased expression of DNAAF11 mRNA] (PMID 28655636)
- [Tetrachlorodibenzodioxin co-treated with the compound] results in increased expression of DNAJB14 mRNA (PMID 29704546)
- the compound inhibits the reaction [Particulate Matter results in decreased expression of DNAJC10 mRNA] (PMID 28655636)
- the compound inhibits the reaction [Vehicle Emissions results in decreased expression of DNAJC10 mRNA] (PMID 28655636)
- the compound inhibits the reaction [Particulate Matter results in increased expression of DNAJC19 mRNA] (PMID 28655636)
- the compound inhibits the reaction [Vehicle Emissions results in increased expression of DNAJC19 mRNA] (PMID 28655636)
- the compound inhibits the reaction [Particulate Matter results in increased expression of DNAJC7 mRNA] (PMID 28655636)
- the compound inhibits the reaction [Vehicle Emissions results in increased expression of DNAJC7 mRNA] (PMID 28655636)
- the compound inhibits the reaction [Particulate Matter results in increased expression of DPP10 mRNA] (PMID 29753051)
- the compound inhibits the reaction [Particulate Matter results in decreased expression of DPP3 mRNA] (PMID 28655636)
- the compound inhibits the reaction [Vehicle Emissions results in decreased expression of DPP3 mRNA] (PMID 28655636)
- the compound inhibits the reaction [Particulate Matter results in decreased expression of DPYSL2 mRNA] (PMID 28655636)
- the compound inhibits the reaction [Vehicle Emissions results in decreased expression of DPYSL2 mRNA] (PMID 28655636)
- the compound inhibits the reaction [Particulate Matter results in decreased expression of DTYMK mRNA] (PMID 28655636)
- the compound inhibits the reaction [Vehicle Emissions results in decreased expression of DTYMK mRNA] (PMID 28655636)
- the compound inhibits the reaction [Particulate Matter results in decreased expression of DXO mRNA] (PMID 28655636)
- the compound inhibits the reaction [Vehicle Emissions results in decreased expression of DXO mRNA] (PMID 28655636)
- the compound inhibits the reaction [Particulate Matter results in decreased expression of EGFL7 mRNA] (PMID 28655636)
- the compound inhibits the reaction [Vehicle Emissions results in decreased expression of EGFL7 mRNA] (PMID 28655636)
- [Tetrachlorodibenzodioxin co-treated with the compound] results in decreased expression of EHMT1 mRNA (PMID 29704546)
- the compound inhibits the reaction [1,12-benzoperylene results in increased expression of EIF2AK3 mRNA] (PMID 35182551)
- the compound inhibits the reaction [hydroquinone results in increased expression of EIF2AK3 protein] (PMID 36646296)
- Cycloheximide inhibits the reaction [the compound inhibits the reaction [1,12-benzoperylene results in increased expression of EIF2AK3 mRNA]] (PMID 35182551)
- the compound inhibits the reaction [Particulate Matter results in increased expression of EIF6 mRNA] (PMID 28655636)
- the compound inhibits the reaction [Vehicle Emissions results in increased expression of EIF6 mRNA] (PMID 28655636)
- [Tetrachlorodibenzodioxin co-treated with the compound] results in decreased expression of EN2 mRNA (PMID 29704546)
- the compound inhibits the reaction [Tetrachlorodibenzodioxin results in decreased expression of ENO1 mRNA] (PMID 23152189)
- the compound inhibits the reaction [Particulate Matter results in increased expression of ENOX2 mRNA] (PMID 28655636)
- the compound inhibits the reaction [Vehicle Emissions results in increased expression of ENOX2 mRNA] (PMID 28655636)
- the compound inhibits the reaction [[Tetrachlorodibenzodioxin co-treated with IL1B protein] results in increased expression of EREG mRNA] (PMID 23625689)
- the compound inhibits the reaction [Tetrachlorodibenzodioxin results in increased expression of EREG mRNA] (PMID 23625689)
- the compound inhibits the reaction [Tetrachlorodibenzodioxin results in increased secretion of EREG protein] (PMID 23625689)
- the compound inhibits the reaction [Particulate Matter results in increased expression of ERICH5 mRNA] (PMID 28655636)
- the compound inhibits the reaction [Vehicle Emissions results in increased expression of ERICH5 mRNA] (PMID 28655636)
- the compound inhibits the reaction [hydroquinone results in increased expression of ERN1 protein] (PMID 36646296)
- the compound inhibits the reaction [Benzo(a)pyrene results in increased expression of ERVFRD-1 mRNA] (PMID 24361490)
- the compound inhibits the reaction [6-prenylnaringenin results in decreased expression of ESR1 protein] (PMID 32986415)
- the compound inhibits the reaction [Plant Extracts results in decreased expression of ESR1 protein] (PMID 32986415)
- the compound inhibits the reaction [Tetrachlorodibenzodioxin results in decreased expression of ESR1 protein] (PMID 32986415)
- the compound inhibits the reaction [Particulate Matter results in decreased expression of ESRP1 mRNA] (PMID 28655636)
- the compound inhibits the reaction [Vehicle Emissions results in decreased expression of ESRP1 mRNA] (PMID 28655636)
- the compound inhibits the reaction [Particulate Matter results in decreased expression of ETFDH mRNA] (PMID 28655636)
- the compound inhibits the reaction [Vehicle Emissions results in decreased expression of ETFDH mRNA] (PMID 28655636)
- the compound inhibits the reaction [Particulate Matter results in decreased expression of ETS1 mRNA] (PMID 28655636)
- the compound inhibits the reaction [Vehicle Emissions results in decreased expression of ETS1 mRNA] (PMID 28655636)
- the compound inhibits the reaction [Particulate Matter results in decreased expression of EVI5L mRNA] (PMID 28655636)
- the compound inhibits the reaction [Vehicle Emissions results in decreased expression of EVI5L mRNA] (PMID 28655636)
- [Tetrachlorodibenzodioxin co-treated with the compound] results in decreased expression of EXO5 mRNA (PMID 29704546)
- the compound inhibits the reaction [Particulate Matter results in increased expression of EXOSC2 mRNA] (PMID 28655636)
- the compound inhibits the reaction [Vehicle Emissions results in increased expression of EXOSC2 mRNA] (PMID 28655636)
- the compound inhibits the reaction [indoleacetic acid results in increased expression of F3 mRNA] (PMID 30324315)
- the compound inhibits the reaction [indoleacetic acid results in increased expression of F3 protein] (PMID 30324315)
- the compound inhibits the reaction [Particulate Matter results in decreased expression of FAAP20 mRNA] (PMID 28655636)
- the compound inhibits the reaction [Vehicle Emissions results in decreased expression of FAAP20 mRNA] (PMID 28655636)
- the compound inhibits the reaction [Particulate Matter results in increased expression of FAM110A mRNA] (PMID 28655636)
- the compound inhibits the reaction [Vehicle Emissions results in increased expression of FAM110A mRNA] (PMID 28655636)
- [Tetrachlorodibenzodioxin co-treated with the compound] results in increased expression of FAM241A mRNA (PMID 29704546)
- [Tetrachlorodibenzodioxin co-treated with the compound] results in decreased expression of FANCA mRNA (PMID 29704546)
- the compound inhibits the reaction [Particulate Matter results in decreased expression of FBXL9P mRNA] (PMID 28655636)
- the compound inhibits the reaction [Vehicle Emissions results in decreased expression of FBXL9P mRNA] (PMID 28655636)
- [the compound inhibits the reaction [Ethanol co-treated with Benzo(a)pyrene]] which results in increased expression of FECH mRNA (PMID 35412187)
- the compound inhibits the reaction [Tetrachlorodibenzodioxin results in increased expression of FGF2 mRNA] (PMID 23625689)
- the compound inhibits the reaction [Particulate Matter results in decreased expression of FKBP2 mRNA] (PMID 28655636)
- the compound inhibits the reaction [Vehicle Emissions results in decreased expression of FKBP2 mRNA] (PMID 28655636)
- the compound inhibits the reaction [Tetrachlorodibenzodioxin results in increased expression of FOSL1 mRNA] (PMID 23625689)
- the compound inhibits the reaction [Particulate Matter results in decreased expression of FOXJ1 mRNA] (PMID 28655636)
- the compound inhibits the reaction [Vehicle Emissions results in decreased expression of FOXJ1 mRNA] (PMID 28655636)
- the compound inhibits the reaction [Particulate Matter results in decreased expression of FRMD5 mRNA] (PMID 28655636)
- the compound inhibits the reaction [Vehicle Emissions results in decreased expression of FRMD5 mRNA] (PMID 28655636)
- the compound inhibits the reaction [Particulate Matter results in decreased expression of FSD1L mRNA] (PMID 28655636)
- the compound inhibits the reaction [Vehicle Emissions results in decreased expression of FSD1L mRNA] (PMID 28655636)
- the compound inhibits the reaction [Particulate Matter results in decreased expression of GABBR2 mRNA] (PMID 28655636)
- the compound inhibits the reaction [Vehicle Emissions results in decreased expression of GABBR2 mRNA] (PMID 28655636)
- the compound inhibits the reaction [Benzo(a)pyrene results in increased expression of GADD45A mRNA] (PMID 24361490)
- the compound inhibits the reaction [Particulate Matter results in decreased expression of GALK2 mRNA] (PMID 28655636)
- the compound inhibits the reaction [Vehicle Emissions results in decreased expression of GALK2 mRNA] (PMID 28655636)
- the compound inhibits the reaction [Particulate Matter results in increased expression of GALNT14 mRNA] (PMID 28655636)
- the compound inhibits the reaction [Vehicle Emissions results in increased expression of GALNT14 mRNA] (PMID 28655636)
- the compound inhibits the reaction [Particulate Matter results in decreased expression of GAREM1 mRNA] (PMID 28655636)
- the compound inhibits the reaction [Vehicle Emissions results in decreased expression of GAREM1 mRNA] (PMID 28655636)
- [Tetrachlorodibenzodioxin co-treated with the compound] results in increased expression of GCLC mRNA (PMID 29704546)
- the compound inhibits the reaction [Tetrachlorodibenzodioxin results in increased expression of GDA mRNA] (PMID 23625689)
- [Tetrachlorodibenzodioxin co-treated with the compound] results in decreased expression of GFRA2 mRNA (PMID 29704546)
- [Tetrachlorodibenzodioxin co-treated with the compound] results in decreased expression of GGT8P mRNA (PMID 29704546)
- the compound inhibits the reaction [Particulate Matter results in increased expression of GMNN mRNA] (PMID 28655636)
- the compound inhibits the reaction [Vehicle Emissions results in increased expression of GMNN mRNA] (PMID 28655636)
- the compound inhibits the reaction [Particulate Matter results in increased expression of GNPDA2 mRNA] (PMID 28655636)
- the compound inhibits the reaction [Vehicle Emissions results in increased expression of GNPDA2 mRNA] (PMID 28655636)
- [Tetrachlorodibenzodioxin co-treated with the compound] results in increased expression of GOLGA2P10 mRNA (PMID 29704546)
- the compound inhibits the reaction [Tetrachlorodibenzodioxin results in increased expression of GPAT3 mRNA] (PMID 23625689)
- [Tetrachlorodibenzodioxin co-treated with the compound] results in increased expression of GPATCH2 mRNA (PMID 29704546)
- the compound inhibits the reaction [Tetrachlorodibenzodioxin results in decreased expression of GPI mRNA] (PMID 23152189)
- the compound inhibits the reaction [Particulate Matter results in increased expression of GPX8 mRNA] (PMID 28655636)
- the compound inhibits the reaction [Vehicle Emissions results in increased expression of GPX8 mRNA] (PMID 28655636)
- the compound inhibits the reaction [Tetrachlorodibenzodioxin results in increased expression of GREM1 mRNA] (PMID 29704546)
- the compound inhibits the reaction [Particulate Matter results in decreased expression of GRTP1 mRNA] (PMID 28655636)
- the compound inhibits the reaction [Vehicle Emissions results in decreased expression of GRTP1 mRNA] (PMID 28655636)
- the compound inhibits the reaction [hydroquinone results in increased expression of GSDMD protein] (PMID 36646296)
- the compound affects the reaction [Chlorpyrifos affects the activity of GSK3B protein] (PMID 34424684)
- the compound inhibits the reaction [Tetrachlorodibenzodioxin results in decreased expression of GSR mRNA] (PMID 23152189)
- the compound inhibits the reaction [Particulate Matter results in decreased expression of GSTT1 mRNA] (PMID 28655636)
- the compound inhibits the reaction [Vehicle Emissions results in decreased expression of GSTT1 mRNA] (PMID 28655636)
- [Tetrachlorodibenzodioxin co-treated with the compound] results in decreased expression of GTPBP3 mRNA (PMID 29704546)
- the compound inhibits the reaction [Particulate Matter results in increased expression of GTPBP8 mRNA] (PMID 28655636)
- the compound inhibits the reaction [Vehicle Emissions results in increased expression of GTPBP8 mRNA] (PMID 28655636)
- [Tetrachlorodibenzodioxin co-treated with the compound] results in decreased expression of H1-4 mRNA (PMID 29704546)
- the compound inhibits the reaction [Particulate Matter results in decreased expression of H2AC7 mRNA] (PMID 28655636)

Compound: 2-methyl-2H-pyrazole-3-carboxylic acid (2-methyl-4-o-tolylazophenyl)amide (MeSH C511621)
